Organism: Mus musculus

Ligands in cell-cell communication lists:
1. Anxa1 (Annexin A1): listed by Baccin 2020, Cain 2020, CellChatDB v2, CellTalkDB, ConnectomeDB2025, Ding 2016, NicheNet v1, OmniPath ligrecextra; ANNEXIN signalling; secreted signaling; inferred from the human pair; stimulation; membrane ligand; curators' verdict: irrelevant; PMID 23230437, 29263330, 12368905, 12560218, 16278303, 10882119, 15187149, 21042851, 22610094
2. App (Amyloid-beta precursor protein): listed by Baccin 2020, Cain 2020, CellTalkDB, ConnectomeDB2025, Ding 2016, LIANA mouse consensus, NicheNet v1, OmniPath ligrecextra; inferred from the human pair; stimulation; secreted ligand; curators' verdict: incorrect; PMID 11316806, 11160457, 35365641
3. Camp (Cathelicidin antimicrobial peptide): listed by Baccin 2020, Cain 2020, ConnectomeDB2025, Ding 2016, LIANA mouse consensus, NicheNet v1, OmniPath ligrecextra; inferred from the human pair; stimulation; secreted ligand; curators' verdict: incorrect; PMID 11015447
4. Saa1 (Serum amyloid A-1 protein): listed by Baccin 2020, Cain 2020, Ding 2016, LIANA mouse consensus, NicheNet v1, OmniPath ligrecextra; stimulation; secreted ligand; curators' verdict: not expressed; PMID 9892621, 22610094, 26130702
5. Saa2 (Serum amyloid A-2 protein): listed by CellChatDB v2, LIANA mouse consensus, OmniPath ligrecextra; SAA signalling; secreted signaling; stimulation; PMID 22610094, 9892621, 26130702
6. Hebp1 (Heme-binding protein 1): listed by Ding 2016, NicheNet v1
7. Tafa5 (Chemokine-like protein TAFA-5): listed by ConnectomeDB2025, OmniPath ligrecextra; PMID 29138422
8. 15-Epi-lipoxin A4: listed by MEBOCOST; metabolite receptor
9. Agt (Angiotensinogen): listed by NicheNet v1; predicted
10. Apln (Apelin): listed by NicheNet v1; predicted
11. App+Bace1+Psen: listed by Baccin 2020; secreted ligand; curators' verdict: correct; PMID 12270697
12. Avp (Vasopressin-neurophysin 2-copeptin): listed by NicheNet v1; predicted
13. C3 (Complement C3): listed by NicheNet v1; predicted
14. Cck (Cholecystokinin): listed by NicheNet v1; predicted
15. Ccl19 (C-C motif chemokine 19): listed by NicheNet v1; predicted
16. Ccl20 (C-C motif chemokine 20): listed by NicheNet v1; predicted
17. Ccl21a (C-C motif chemokine 21a): listed by NicheNet v1; predicted
18. Ccl25 (C-C motif chemokine 25): listed by NicheNet v1; predicted
19. Ccl28 (C-C motif chemokine 28): listed by NicheNet v1; predicted
20. Ccl5 (C-C motif chemokine 5): listed by NicheNet v1; predicted
21. Ccl9 (C-C motif chemokine 9): listed by OmniPath ligrecextra; PMID 22633458, 29637711
22. Cort (Cortistatin): listed by NicheNet v1; predicted
23. Cxcl1 (Growth-regulated alpha protein): listed by NicheNet v1; predicted
24. Cxcl10 (C-X-C motif chemokine 10): listed by NicheNet v1; predicted
25. Cxcl11 (C-X-C motif chemokine 11): listed by NicheNet v1; predicted
26. Cxcl12 (Stromal cell-derived factor 1): listed by NicheNet v1; predicted
27. Cxcl13 (C-X-C motif chemokine 13): listed by NicheNet v1; predicted
28. Cxcl16 (C-X-C motif chemokine 16): listed by NicheNet v1; predicted
29. Cxcl2 (C-X-C motif chemokine 2): listed by NicheNet v1; predicted
30. Cxcl5 (C-X-C motif chemokine 5): listed by NicheNet v1; predicted
31. Cxcl9 (C-X-C motif chemokine 9): listed by NicheNet v1; predicted
32. Edn1 (Endothelin-1): listed by NicheNet v1; predicted
33. Edn2 (Endothelin-2): listed by NicheNet v1; predicted
34. Edn3 (Endothelin-3): listed by NicheNet v1; predicted
35. F2 (Prothrombin): listed by NicheNet v1; predicted
36. Fam3d (Protein FAM3D): listed by ConnectomeDB2025; PMID 29853563
37. Gal (Galanin peptides): listed by NicheNet v1; predicted
38. Gast (Gastrin): listed by NicheNet v1; predicted
39. Gcg (Pro-glucagon): listed by NicheNet v1; predicted
40. Ghrl (Appetite-regulating hormone): listed by NicheNet v1; predicted
41. Gm13306: listed by NicheNet v1; predicted
42. Gnrh1 (Progonadoliberin-1): listed by NicheNet v1; predicted
43. Grp (Gastrin-releasing peptide): listed by NicheNet v1; predicted
44. Hc: listed by NicheNet v1; predicted
45. Hcrt (Hypocretin neuropeptide precursor): listed by NicheNet v1; predicted
46. Insl5 (Insulin-like peptide INSL5): listed by NicheNet v1; predicted
47. Kiss1 (Metastasis-suppressor KiSS-1): listed by NicheNet v1; predicted
48. Kng1 (Kininogen-1): listed by NicheNet v1; predicted
49. LXA4 (made or released through Alox12): listed by CellChatDB v2; LXA4 signalling; non-protein signaling; PMID 33082511
50. LXA4 (made or released through Alox5+Alox5ap+Ltc4s): listed by CellChatDB v2; LXA4 signalling; non-protein signaling; PMID 33082511
51. Lipoxin A4: listed by MEBOCOST; metabolite receptor
52. Nmb (Neuromedin-B): listed by NicheNet v1; predicted
53. Nms (Neuromedin-S): listed by NicheNet v1; predicted
54. Nmu (Neuromedin-U): listed by NicheNet v1; predicted
55. Npb (Neuropeptide B): listed by NicheNet v1; predicted
56. Npff (Pro-FMRFamide-related neuropeptide FF): listed by NicheNet v1; predicted
57. Nps (Neuropeptide S): listed by NicheNet v1; predicted
58. Npw: listed by NicheNet v1; predicted
59. Npy (Pro-neuropeptide Y): listed by NicheNet v1; predicted
60. Nts (Neurotensin/neuromedin N): listed by NicheNet v1; predicted
61. Oit1: listed by LIANA mouse consensus
62. Oxt (Oxytocin-neurophysin 1): listed by NicheNet v1; predicted
63. Pdyn (Proenkephalin-B): listed by NicheNet v1; predicted
64. Penk (Proenkephalin-A): listed by NicheNet v1; predicted
65. Pf4 (Platelet factor 4): listed by NicheNet v1; predicted
66. Plaur (Urokinase plasminogen activator surface receptor): listed by ConnectomeDB2025; inferred from the human pair; PMID 15494526
67. Pmch (Pro-MCH): listed by NicheNet v1; predicted
68. Pnoc (Prepronociceptin): listed by NicheNet v1; predicted
69. Pomc (Pro-opiomelanocortin): listed by NicheNet v1; predicted
70. Ppbp: listed by NicheNet v1; predicted
71. Ppy (Pancreatic polypeptide prohormone): listed by NicheNet v1; predicted
72. Prok1 (Prokineticin-1): listed by NicheNet v1; predicted
73. Prok2 (Prokineticin-2): listed by NicheNet v1; predicted
74. Pyy (Peptide YY): listed by NicheNet v1; predicted
75. Qrfp (Orexigenic neuropeptide QRFP): listed by NicheNet v1; predicted
76. Rln3 (Relaxin-3): listed by NicheNet v1; predicted
77. Saa3 (Serum amyloid A-3 protein): listed by OmniPath ligrecextra; stimulation; PMID 9892621, 22610094, 26130702
78. Sst (Somatostatin): listed by NicheNet v1; predicted
79. Tac1 (Protachykinin-1): listed by NicheNet v1; predicted
80. Tac2: listed by NicheNet v1; predicted
81. Trh (Pro-thyrotropin-releasing hormone): listed by NicheNet v1; predicted
82. Uts2 (Urotensin-2): listed by NicheNet v1; predicted
83. Uts2b (Urotensin-2B): listed by NicheNet v1; predicted
84. Xcl1 (Lymphotactin): listed by NicheNet v1; predicted

Receptor: Fpr2
Protein name: Formyl peptide receptor 2